Pathway figure: Illustration of the proposed immuno-deficiency (IMD) signaling pathway in shrimp
Paper: Pattern recognition receptors in Crustacea: immunological roles under environmental stress. Jesús Luis Betancourt, et al. Front Immunol. 2024;15(NA). PMC11602452, F2
Automatic matches of the figure's words to Homo sapiens gene names (unchecked): IRF6, MED20, TAB2, CHUK, IKBKB, IKBKG, IKBKE, TBK1, MAP3K7, NR2C2, MAP2K6, MAP2K4, MAP2K7, MAPK8, MAPK9, MAPK10, CRK, MAPK14, MAPK1, AIMP2, GRAP2, AHSA1, POLDIP2, MAPK11, MAPK12, MAPK13, JUN, FOS, ADSL

Caption: Illustration of the proposed immuno-deficiency (IMD) signaling pathway in shrimp. Upon binding of lipopolysaccharides (LPS) to the scavenger receptor class B2 (SRB2) — a proposed mechanism for crustaceans since no peptidoglycan recognition proteins (PGRPs) have been described—the pathway is initiated. This interaction leads to the recruitment and activation of DREDD via ubiquitination mediated by IAP2. Activated DREDD cleaves IMD, exposing a binding site for IAP2, which facilitates K63-ubiquitination of IMD. The K63-polyubiquitinated IMD recruits TAK1 through TAB2, activating the I-kappa B kinase (IKK) complex and mitogen-activated protein kinases (MAPK) pathways, specifically MKK4, MKK6, and MKK7. Notably, in crustaceans, p38 is activated by MKK4 and MKK6 through phosphorylation, paralleling human immune signaling mechanisms. This bifurcated signaling cascade culminates in the activation of Relish and AP-1 transcription factors, including c-Jun and c-Fos, which translocate to the nucleus and trigger the transcription of antimicrobial peptide (AMP) genes, orchestrating the immune response against bacterial infection. Created in BioRender. Betancourt Aguiar, J. (2024) BioRender.com/h56u584
